Trenbolone Acetate
Oryzias latipes, Comparative Toxicogenomics Database, MeSH D014204

Effects on cell and tissue processes:
- Trenbolone Acetate results in increased negative regulation of fertilization, in Ovum (PMID 33486801)
